Schematic representation of isoprene biosynthesis pathway and possible coupling to cytosolic Glc metabolism and IPP
Natural Abundance Carbon Isotope Composition of Isoprene Reflects Incomplete Coupling between Isoprene Synthesis and Photosynthetic Carbon Flow. Hagit P. Affek, et al. Plant Physiol. 2003 Apr;131(4):1727-1736. PMC166928, F3

Schematic representation of isoprene biosynthesis pathway and possible coupling to cytosolic Glc metabolism and IPP. Also noted are the sites of action of the inhibitor fosmidomycin () and of the isotopic discrimination by DXS. DHAP, dihydroxyacetone phosphate; DMAPP, dimethylallyl pyrophosphate; TPP, thiamine pyrophosphate.
